# thiocyanate aminohydrolase
KEGG reaction R05780

Equation:
Thiocyanate + 2 H2O <=> Carbonyl sulfide + Ammonia + HO-

Compounds:
  H2O (C00001, H2O)
  Ammonia (C00014, NH3)
  HO- (C01328, OH)
  Thiocyanate (C01755, CHNS)
  Carbonyl sulfide (C07331, COS)

Enzymes:
  thiocyanate hydrolase (EC 3.5.5.8)

Comment:
  multi-step reaction

Cross-references:
  RHEA: 21467
